Automatic matches of the figure's words to Caenorhabditis elegans gene names (unchecked): ins-37, ins-7, ins-8, daf-2, pqm-1, hlh-30, daf-16

Caption: INS-37 antagonizes DAF-2 activity and promotes DAF-16 and HLH-30 maintenance in the nucleus. Self-sperm also inhibits TOR signaling, which regulates HLH-30 nuclear localization. Seminal fluid transfer upon mating increases expression of ins-8 and ins-7; these agonists activate DAF-2, promoting PQM-1 nuclear localization and DAF-16 and HLH-30 nuclear exit, resulting in premature death. INS-7 acts in a feed-forward loop (), further accelerating DAF-2 activation.
Paper: Insulin-like peptides and the mTOR-TFEB pathway protect Caenorhabditis elegans hermaphrodites from mating-induced death. Cheng Shi, et al. eLife. 2019;8:e46413. PMC6697448, F8
Pathway figure: Model of self-sperm mediated protection from seminal fluid killing Prior to mating, the presence of self-sperm maintains high ins-37 expression
